Subunit: CNOT9
Organism: Homo sapiens

Complexes listed under this subunit:
1. CNOT9 x4 [PDB; PDB:2fv2]